GAK: innate immunity interactions
Curated in InnateDB. Organism: Homo sapiens.

APP physically associates with GAK (physical association). protein array, PMID 21832049